Pectin degradation in Burkholderia cenocepacia (strain ATCC BAA-245 / DSM 16553 / LMG 16656 / NCTC 13227 / J2315 / CF5610) (Burkholderia cepacia (strain J2315))

Class: Glycan metabolism

Sub-pathway: 2-dehydro-3-deoxy-D-gluconate from pectin
Step 4 of 5: 4-deoxy-L-threo-5-hexosulose-uronate ketol-isomerase, gene kduI (BceJ2315_36230), UniProt B4EH54, EC 5.3.1.17
  5-dehydro-4-deoxy-D-glucuronate = 3-deoxy-D-glycero-2,5-hexodiulosonate [RHEA:23896]
  Cofactors: Zn(2+)
  Function: Catalyzes the isomerization of 5-dehydro-4-deoxy-D-glucuronate to 3-deoxy-D-glycero-2,5-hexodiulosonate.
  Evidence for the pathway: by sequence model
